Hydrogen sulfide biosynthesis in Vesicomyosocius okutanii subsp. Calyptogena okutanii (strain HA)

Class: Sulfur metabolism

Sub-pathway: sulfite from sulfate
Step 1 of 3: Sulfate adenylyltransferase, gene sat (COSY_0089), UniProt A5CXS6, EC 2.7.7.4
  sulfate + ATP + H(+) = adenosine 5'-phosphosulfate + diphosphate [RHEA:18133]
  Evidence for the pathway: by sequence model
